phenoxyethanol
Xenopus laevis, Comparative Toxicogenomics Database, MeSH C005398

Phenoxyethanol binds to protein:
- AR, PGR (PMID 29205417)

Effects on cell and tissue processes:
- [Flutamide co-treated with phenoxyethanol] inhibits the reaction [Androstenedione results in increased oocyte maturation], in Oocytes (PMID 29205417)
- phenoxyethanol inhibits the reaction [Androstenedione results in increased oocyte maturation], in Oocytes (PMID 29205417)
- phenoxyethanol inhibits the reaction [Progesterone results in increased oocyte maturation], in Oocytes (PMID 29205417)
